Organism: Rhizobiales
Source: RegPrecise 3
Regulator type: Transcription factor
Regulation mode: repressor
Genomes: Rhizobium sp. NGR234 (4 genes); Rhizobium leguminosarum bv. viciae 3841 (4 genes); Sinorhizobium meliloti 1021 (4 genes); Rhizobium etli CFN 42 (4 genes)
Most common sites: TGATGTAAACCTTTACACTA, CACTGTAAAGGTTTACATCA, TGATGTAAACCTTTACAGTG, TAGTGTAAAGGTTTACATCA, CTATGTAAACCTTTACATAC, TCGTGTAAAGGTTTACATCG

Regulated gene orthologs, most conserved first:
- SMb20717 (Transcriptional regulator, LacI family): 4 of 4 genomes (NGR_b14980, RL4175, SMb20717, RHE_CH03647)
- SMb20718 (Sugar ABC transporter, ATP-binding protein): 4 of 4 genomes (NGR_b14990, RL4174, SMb20718, RHE_CH03646)
- SMb20719 (Sugar ABC transporter, inner membrane protein): 4 of 4 genomes (NGR_b15000, RL4173, SMb20719, RHE_CH03645)
- SMb20720 (Sugar ABC transporter, substrate-binding protein): 4 of 4 genomes (NGR_b15010, RL4172, SMb20720, RHE_CH03644)

Regulog: SMb20717 - Rhizobiales
Biological process: Sugar utilization
Regulator family: LacI
